A mathematical model (Homo sapiens)

Compartments: compartment1 (size 1)

Species
- x: initial 90; UniProt P01308 INS
- y: initial 180; UniProt P01308 INS
- z: initial 13000; CHEBI:17234
- h1: initial 70
- h2: initial 70
- h3: initial 70

Rules and equations
- d(x)/dt = f1 - E * (x / v1 - y / v2) - x / t1
- d(y)/dt = E * (x / v1 - y / v2) - y / t2
- d(z)/dt = f5 + I - f2 - f3 * f4
- d(h1)/dt = 3 * (x - h1) / t3
- d(h2)/dt = 3 * (h1 - h2) / t3
- d(h3)/dt = 3 * (h2 - h3) / t3
- f1 = 209 / (1 + exp((-z) / (300 * v3) + 6.6))
- f2 = 72 * (1 - exp((-z) / 144 * v3))
- f3 = 0.01 * z / v3
- f5 = 180 / (1 + exp(0.29 * h3 / v1 - 7.5))
- f4 = 90 / (1 + exp((-1.772) * ln(y * (1 / v2 + 1 / (E * t2))) + 7.76)) + 4

Parameters
v1 = 3; v2 = 11; v3 = 10; t1 = 6; t2 = 100; t3 = 36; I = 216; E = 0.21

This is Sturis1991_InsulinGlucoseModel_UltradianOscillation (BioModels BIOMD0000000382).

Organism: Homo sapiens
Publication: PMID 2035636
Annotated as: GO:0030073, GO:0015758, GO:0044381

This a model from the article:
Computer model for mechanisms underlying ultradian oscillations of insulin and glucose.
Sturis J, Polonsky KS, Mosekilde E, Van Cauter E. Am J Physiol.1991 May;260(5 Pt 1):E801-9. 2035636,
Abstract:
Oscillations in human insulin secretion have been observed in two distinct period ranges, 10-15 min (i.e. rapid) and 100-150 min (i.e., ultradian). The cause of the ultradian oscillations remains to be elucidated. To determine whether the oscillations could result from the feedback loops between insulin and glucose, a parsimonious mathematical model including the major mechanisms involved in glucose regulation was developed. This model comprises two major negative feedback loops describing the effects of insulin on glucose utilization and glucose production, respectively, and both loops include the stimulatory effect of glucose on insulin secretion. Model formulations and parameters are representative of results from published clinical investigations. The occurrence of sustained insulin and glucose oscillations was found to be dependent on two essential features: 1) a time delay of 30-45 min for the effect of insulin on glucose production and 2) a sluggish effect of insulin on glucose utilization, because insulin acts from a compartment remote from plasma. When these characteristics were incorporated in the model, numerical simulations mimicked all experimental findings so far observed for these ultradian oscillations, including 1) self-sustained oscillations during constant glucose infusion at various rates; 2) damped oscillations after meal or oral glucose ingestion; 3) increased amplitude of oscillation after increased stimulation of insulin secretion, without change in frequency; and 4) slight advance of the glucose oscillation compared with the insulin oscillation.(ABSTRACT TRUNCATED AT 250 WORDS)